9-bromo-5-(4,5-dimethoxy-1,3-dihydroisobenzofuran-1-yl)-4-methoxy-6-methyl-5,6,7,8-tetrahydro-(1,3)-dioxolo(4,5-g)isoquinoline
Homo sapiens, Comparative Toxicogenomics Database, MeSH C550328

9-bromo-5-(4,5-dimethoxy-1,3-dihydroisobenzofuran-1-yl)-4-methoxy-6-methyl-5,6,7,8-tetrahydro-(1,3)-dioxolo(4,5-g)isoquinoline affects the localization of protein:
- AIFM1, ENDOG (PMID 20404319)

9-bromo-5-(4,5-dimethoxy-1,3-dihydroisobenzofuran-1-yl)-4-methoxy-6-methyl-5,6,7,8-tetrahydro-(1,3)-dioxolo(4,5-g)isoquinoline results in increased phosphorylation of protein:
- CHEK1, H2AX (PMID 22785532)

9-bromo-5-(4,5-dimethoxy-1,3-dihydroisobenzofuran-1-yl)-4-methoxy-6-methyl-5,6,7,8-tetrahydro-(1,3)-dioxolo(4,5-g)isoquinoline results in increased expression of protein:
- BECN1 (PMID 20404319)

9-bromo-5-(4,5-dimethoxy-1,3-dihydroisobenzofuran-1-yl)-4-methoxy-6-methyl-5,6,7,8-tetrahydro-(1,3)-dioxolo(4,5-g)isoquinoline results in decreased cleavage of protein:
- CASP9 (PMID 20404319)

Interactions in context:
- Cyclosporine inhibits the reaction [9-bromo-5-(4,5-dimethoxy-1,3-dihydroisobenzofuran-1-yl)-4-methoxy-6-methyl-5,6,7,8-tetrahydro-(1,3)-dioxolo(4,5-g)isoquinoline affects the localization of AIFM1 protein] (PMID 20404319)
- 1,2-Dihydroxybenzene-3,5-Disulfonic Acid Disodium Salt inhibits the reaction [9-bromo-5-(4,5-dimethoxy-1,3-dihydroisobenzofuran-1-yl)-4-methoxy-6-methyl-5,6,7,8-tetrahydro-(1,3)-dioxolo(4,5-g)isoquinoline results in increased expression of BECN1 protein] (PMID 20404319)
- Cyclosporine inhibits the reaction [9-bromo-5-(4,5-dimethoxy-1,3-dihydroisobenzofuran-1-yl)-4-methoxy-6-methyl-5,6,7,8-tetrahydro-(1,3)-dioxolo(4,5-g)isoquinoline results in increased expression of BECN1 protein] (PMID 20404319)
- 1,2-Dihydroxybenzene-3,5-Disulfonic Acid Disodium Salt inhibits the reaction [9-bromo-5-(4,5-dimethoxy-1,3-dihydroisobenzofuran-1-yl)-4-methoxy-6-methyl-5,6,7,8-tetrahydro-(1,3)-dioxolo(4,5-g)isoquinoline results in increased phosphorylation of H2AX protein] (PMID 22785532)

Effects on cell and tissue processes:
- 9-bromo-5-(4,5-dimethoxy-1,3-dihydroisobenzofuran-1-yl)-4-methoxy-6-methyl-5,6,7,8-tetrahydro-(1,3)-dioxolo(4,5-g)isoquinoline affects attachment of mitotic spindle microtubules to kinetochore, in Prostate, Cell Line, Tumor (PMID 22785532)
- 9-bromo-5-(4,5-dimethoxy-1,3-dihydroisobenzofuran-1-yl)-4-methoxy-6-methyl-5,6,7,8-tetrahydro-(1,3)-dioxolo(4,5-g)isoquinoline results in increased autophagosome assembly, in Prostate, Cell Line, Tumor (PMID 20404319)
- Cyclosporine inhibits the reaction [9-bromo-5-(4,5-dimethoxy-1,3-dihydroisobenzofuran-1-yl)-4-methoxy-6-methyl-5,6,7,8-tetrahydro-(1,3)-dioxolo(4,5-g)isoquinoline results in increased autophagosome assembly], in Prostate, Cell Line, Tumor (PMID 20404319)
- 9-bromo-5-(4,5-dimethoxy-1,3-dihydroisobenzofuran-1-yl)-4-methoxy-6-methyl-5,6,7,8-tetrahydro-(1,3)-dioxolo(4,5-g)isoquinoline results in increased autophagy, in Prostate, Cell Line, Tumor (PMID 20404319)
- [9-bromo-5-(4,5-dimethoxy-1,3-dihydroisobenzofuran-1-yl)-4-methoxy-6-methyl-5,6,7,8-tetrahydro-(1,3)-dioxolo(4,5-g)isoquinoline results in increased autophagy] which results in increased nucleus disassembly, in Prostate, Cell Line, Tumor (PMID 20404319)
- 9-bromo-5-(4,5-dimethoxy-1,3-dihydroisobenzofuran-1-yl)-4-methoxy-6-methyl-5,6,7,8-tetrahydro-(1,3)-dioxolo(4,5-g)isoquinoline results in increased bleb assembly, in Prostate, Cell Line, Tumor, Cell Membrane (PMID 22785532)
- 9-bromo-5-(4,5-dimethoxy-1,3-dihydroisobenzofuran-1-yl)-4-methoxy-6-methyl-5,6,7,8-tetrahydro-(1,3)-dioxolo(4,5-g)isoquinoline results in increased cell death, in Prostate, Cell Line, Tumor, Cell Nucleus (PMID 20404319)
- 9-bromo-5-(4,5-dimethoxy-1,3-dihydroisobenzofuran-1-yl)-4-methoxy-6-methyl-5,6,7,8-tetrahydro-(1,3)-dioxolo(4,5-g)isoquinoline results in increased cell death, in Prostate, Cell Line, Tumor (PMID 22785532)
- 1,2-Dihydroxybenzene-3,5-Disulfonic Acid Disodium Salt inhibits the reaction [9-bromo-5-(4,5-dimethoxy-1,3-dihydroisobenzofuran-1-yl)-4-methoxy-6-methyl-5,6,7,8-tetrahydro-(1,3)-dioxolo(4,5-g)isoquinoline results in increased cellular response to DNA damage stimulus], in Prostate, Cell Line, Tumor (PMID 22785532)
- 1,2-Dihydroxybenzene-3,5-Disulfonic Acid Disodium Salt inhibits the reaction [[9-bromo-5-(4,5-dimethoxy-1,3-dihydroisobenzofuran-1-yl)-4-methoxy-6-methyl-5,6,7,8-tetrahydro-(1,3)-dioxolo(4,5-g)isoquinoline results in increased cellular response to DNA damage stimulus] which results in increased phosphorylation of H2AX protein], in Prostate, Cell Line, Tumor (PMID 22785532)
- 9-bromo-5-(4,5-dimethoxy-1,3-dihydroisobenzofuran-1-yl)-4-methoxy-6-methyl-5,6,7,8-tetrahydro-(1,3)-dioxolo(4,5-g)isoquinoline results in increased cellular response to DNA damage stimulus, in Prostate, Cell Line, Tumor (PMID 22785532)
- [9-bromo-5-(4,5-dimethoxy-1,3-dihydroisobenzofuran-1-yl)-4-methoxy-6-methyl-5,6,7,8-tetrahydro-(1,3)-dioxolo(4,5-g)isoquinoline results in increased cellular response to DNA damage stimulus] which results in increased phosphorylation of H2AX protein, in Prostate, Cell Line, Tumor (PMID 22785532)
- 9-bromo-5-(4,5-dimethoxy-1,3-dihydroisobenzofuran-1-yl)-4-methoxy-6-methyl-5,6,7,8-tetrahydro-(1,3)-dioxolo(4,5-g)isoquinoline affects centriole replication, in Breast, Cell Line, Tumor (PMID 22785532)
- 1,2-Dihydroxybenzene-3,5-Disulfonic Acid Disodium Salt inhibits the reaction [9-bromo-5-(4,5-dimethoxy-1,3-dihydroisobenzofuran-1-yl)-4-methoxy-6-methyl-5,6,7,8-tetrahydro-(1,3)-dioxolo(4,5-g)isoquinoline affects centrosome duplication], in Prostate, Cell Line, Tumor (PMID 22785532)
- 9-bromo-5-(4,5-dimethoxy-1,3-dihydroisobenzofuran-1-yl)-4-methoxy-6-methyl-5,6,7,8-tetrahydro-(1,3)-dioxolo(4,5-g)isoquinoline affects centrosome duplication, in Prostate, Cell Line, Tumor (PMID 22785532)
- [9-bromo-5-(4,5-dimethoxy-1,3-dihydroisobenzofuran-1-yl)-4-methoxy-6-methyl-5,6,7,8-tetrahydro-(1,3)-dioxolo(4,5-g)isoquinoline results in decreased mitochondrion organization] which affects mitochondrial crista, in Prostate, Cell Line, Tumor, Mitochondria (PMID 20404319)
- 9-bromo-5-(4,5-dimethoxy-1,3-dihydroisobenzofuran-1-yl)-4-methoxy-6-methyl-5,6,7,8-tetrahydro-(1,3)-dioxolo(4,5-g)isoquinoline results in decreased mitochondrion organization, in Prostate, Cell Line, Tumor, Mitochondria (PMID 20404319)
- 3-methyladenine affects the reaction [[9-bromo-5-(4,5-dimethoxy-1,3-dihydroisobenzofuran-1-yl)-4-methoxy-6-methyl-5,6,7,8-tetrahydro-(1,3)-dioxolo(4,5-g)isoquinoline affects mitotic cell cycle process] which affects mitotic G1 phase], in Prostate, Cell Line, Tumor, Cell Nucleus (PMID 20404319)
- 9-bromo-5-(4,5-dimethoxy-1,3-dihydroisobenzofuran-1-yl)-4-methoxy-6-methyl-5,6,7,8-tetrahydro-(1,3)-dioxolo(4,5-g)isoquinoline affects mitotic cell cycle process, in Prostate, Cell Line, Tumor, Cell Nucleus (PMID 20404319)
- [9-bromo-5-(4,5-dimethoxy-1,3-dihydroisobenzofuran-1-yl)-4-methoxy-6-methyl-5,6,7,8-tetrahydro-(1,3)-dioxolo(4,5-g)isoquinoline affects mitotic cell cycle process] which affects mitotic G1 phase, in Prostate, Cell Line, Tumor, Cell Nucleus (PMID 20404319)
- BECN1 protein affects the reaction [[9-bromo-5-(4,5-dimethoxy-1,3-dihydroisobenzofuran-1-yl)-4-methoxy-6-methyl-5,6,7,8-tetrahydro-(1,3)-dioxolo(4,5-g)isoquinoline affects mitotic cell cycle process] which affects mitotic G1 phase], in Prostate, Cell Line, Tumor, Cell Nucleus (PMID 20404319)
- Chloroquine affects the reaction [[9-bromo-5-(4,5-dimethoxy-1,3-dihydroisobenzofuran-1-yl)-4-methoxy-6-methyl-5,6,7,8-tetrahydro-(1,3)-dioxolo(4,5-g)isoquinoline affects mitotic cell cycle process] which affects mitotic G1 phase], in Prostate, Cell Line, Tumor, Cell Nucleus (PMID 20404319)
- 9-bromo-5-(4,5-dimethoxy-1,3-dihydroisobenzofuran-1-yl)-4-methoxy-6-methyl-5,6,7,8-tetrahydro-(1,3)-dioxolo(4,5-g)isoquinoline affects mitotic metaphase plate congression, in Prostate, Cell Line, Tumor (PMID 22785532)
- [9-bromo-5-(4,5-dimethoxy-1,3-dihydroisobenzofuran-1-yl)-4-methoxy-6-methyl-5,6,7,8-tetrahydro-(1,3)-dioxolo(4,5-g)isoquinoline affects mitotic spindle organization] which affects mitotic metaphase plate congression, in Prostate, Cell Line, Tumor (PMID 22785532)
- 1,2-Dihydroxybenzene-3,5-Disulfonic Acid Disodium Salt inhibits the reaction [9-bromo-5-(4,5-dimethoxy-1,3-dihydroisobenzofuran-1-yl)-4-methoxy-6-methyl-5,6,7,8-tetrahydro-(1,3)-dioxolo(4,5-g)isoquinoline affects mitotic spindle organization], in Prostate, Cell Line, Tumor (PMID 22785532)
- 9-bromo-5-(4,5-dimethoxy-1,3-dihydroisobenzofuran-1-yl)-4-methoxy-6-methyl-5,6,7,8-tetrahydro-(1,3)-dioxolo(4,5-g)isoquinoline affects mitotic spindle organization, in Prostate, Cell Line, Tumor (PMID 22785532)
- 9-bromo-5-(4,5-dimethoxy-1,3-dihydroisobenzofuran-1-yl)-4-methoxy-6-methyl-5,6,7,8-tetrahydro-(1,3)-dioxolo(4,5-g)isoquinoline results in increased negative regulation of mitotic cell cycle, in Prostate, Cell Line, Tumor (PMID 22785532)
- 9-bromo-5-(4,5-dimethoxy-1,3-dihydroisobenzofuran-1-yl)-4-methoxy-6-methyl-5,6,7,8-tetrahydro-(1,3)-dioxolo(4,5-g)isoquinoline results in increased nucleus disassembly, in Prostate, Cell Line, Tumor (PMID 20404319)
- 1,2-Dihydroxybenzene-3,5-Disulfonic Acid Disodium Salt inhibits the reaction [9-bromo-5-(4,5-dimethoxy-1,3-dihydroisobenzofuran-1-yl)-4-methoxy-6-methyl-5,6,7,8-tetrahydro-(1,3)-dioxolo(4,5-g)isoquinoline results in increased reactive oxygen species biosynthetic process], in Prostate, Cell Line, Tumor (PMID 20404319)
- 9-bromo-5-(4,5-dimethoxy-1,3-dihydroisobenzofuran-1-yl)-4-methoxy-6-methyl-5,6,7,8-tetrahydro-(1,3)-dioxolo(4,5-g)isoquinoline results in increased reactive oxygen species biosynthetic process, in Prostate, Cell Line, Tumor (PMID 20404319)
- 9-bromo-5-(4,5-dimethoxy-1,3-dihydroisobenzofuran-1-yl)-4-methoxy-6-methyl-5,6,7,8-tetrahydro-(1,3)-dioxolo(4,5-g)isoquinoline results in increased reactive oxygen species biosynthetic process, in Prostate, Cell Line, Tumor, Cell Nucleus (PMID 20404319)
- 9-bromo-5-(4,5-dimethoxy-1,3-dihydroisobenzofuran-1-yl)-4-methoxy-6-methyl-5,6,7,8-tetrahydro-(1,3)-dioxolo(4,5-g)isoquinoline results in increased reactive oxygen species biosynthetic process, in Prostate, Cell Line, Tumor, Mitochondria (PMID 20404319)
- Cyclosporine inhibits the reaction [9-bromo-5-(4,5-dimethoxy-1,3-dihydroisobenzofuran-1-yl)-4-methoxy-6-methyl-5,6,7,8-tetrahydro-(1,3)-dioxolo(4,5-g)isoquinoline results in increased reactive oxygen species biosynthetic process], in Prostate, Cell Line, Tumor, Mitochondria (PMID 20404319)
- 9-bromo-5-(4,5-dimethoxy-1,3-dihydroisobenzofuran-1-yl)-4-methoxy-6-methyl-5,6,7,8-tetrahydro-(1,3)-dioxolo(4,5-g)isoquinoline affects regulation of mitochondrial membrane potential, in Prostate, Cell Line, Tumor, Mitochondria (PMID 20404319)
